Relations of Homo sapiens SCGB1D4 in Comparative Toxicogenomics Database, through Pathway Commons

SCGB1D4 is affected by Resveratrol [PMID 23557933]; aflatoxin B1 [PMID 27153756]; benzo[a]pyrene [PMID 27901495].